EC 3.5.99.13: strictosidine synthase

Other names: STR; strictosidine synthetase
Class: Hydrolases (EC 3.-.-.-) > Acting on carbon-nitrogen bonds, other than peptide bonds (EC 3.5.-.-) > In other compounds (EC 3.5.99.-)
Reaction catalysed:
- 3alpha(S)-strictosidine + H2O = secologanin + tryptamine
Rhea reactions: 3alpha(S)-strictosidine + H2O = secologanin + tryptamine (RHEA:15013)
Comments:
- Catalyzes a Pictet-Spengler reaction between the aldehyde group of secologanin and the amino group of tryptamine.
- Involved in the biosynthesis of the monoterpenoid indole alkaloids.
- Formerly EC 4.3.3.2.
Pathways recorded on its proteins:
- Alkaloid biosynthesis; 3alpha(S)-strictosidine biosynthesis; 3alpha(S)-strictosidine from secologanin and tryptamine (5)

Swiss-Prot proteins (5 in 4 organisms):
- Arabidopsis thaliana (Mouse-ear cress): SSL11 (P92976), SSL12 (P94111)
- Catharanthus roseus (Madagascar periwinkle) (Vinca rosea): STR1 (P18417)
- Rauvolfia mannii: STR1 (P68174)
- Rauvolfia serpentina (Serpentine wood) (Ophioxylon serpentinum): STR1 (P68175)
